Organism: Burkholderia sp. 383
Source: RegPrecise 3
Regulator type: Transcription factor
Size: 1 genes in 1 operons
Method: comparative genomics reconstruction; positions are relative to the first gene's start codon

Regulated operons:
- COG0730. Site: ATTGCACC-(1)-AGGTCAAT-(6)-ATTGCACT at -266 (score 8.6). Genes: COG0730 (Bcep18194_C7709): Predicted permeases.

Regulon: PdxQ3 regulon
Biological process: Metabolite transport; Pyridoxine/pyridoxal homeostasis
Regulator family: GntR/MocR
Regulator locus tag: Bcep18194_C7710
Regulog: PdxQ3 - Burkholderia
